PTM regulatory network
Unveiling the hidden regulators: how post-translational modifications influence the progression and treatment of hepatocellular carcinoma. Shuaiyong Qi, et al. Front Oncol. 2026 Feb 25;16(NA). PMC12975436, F7

Overview of the PTM regulatory network. The dynamic network of protein post-translational modifications (PTMs) constitutes a complex “PTM code” system. This system precisely regulates the function and fate of key proteins across spatial and temporal dimensions through the combination and cross-talk of multiple modification types, such as phosphorylation, acetylation, ubiquitination, methylation, glycosylation, lactylation, and SUMOylation. Taking the tumor suppressor protein p53 as an example, its activity is intricately regulated by multi-layered PTM codes: DNA damage activates ATM/ATR kinases, triggering phosphorylation at specific serine sites of p53, which further promotes histone acetyltransferase-mediated acetylation at lysine sites, enhancing p53’s transcriptional activity. Meanwhile, ubiquitination mediated by the E3 ubiquitin ligase MDM2 forms a negative feedback loop, precisely controlling p53 protein levels via the proteasomal degradation pathway. This specific combination and sequence of phosphorylation, acetylation, and ubiquitination modifications collectively encode molecular instructions that regulate cell cycle arrest, apoptosis, or senescence. Similarly, within the immune regulatory network, the stability and function of PD-L1 are cooperatively regulated by multiple modifications such as ubiquitination, glycosylation, and phosphorylation, forming a PTM code module that promotes tumor immune evasion. Therefore, the PTM code in hepatocellular carcinoma not only reflects the diversity of modification types but also reveals how the integration of these modifications at key signaling nodes drives malignant tumor phenotypes. This provides a conceptual framework for understanding the pathological mechanisms of HCC at a systems level and for developing precision therapeutic strategies targeting PTM networks

Text mining of the figure suggests these Homo sapiens genes: UFM1, UFL1, MDM2, STAT3
